Zfhx2 (MGI:MGI:2686934)
Organism: Mus musculus
Type: Gene Ontology causal activity model

Annotated activities:
- Zfhx2 acts causally upstream of or within adult behavior [mutant phenotype: PMID 23300874]